Reaction: diphosphate + L-cysteinyl-5'-AMP = H(+) + ATP + L-cysteine
Mass and charge balanced.
Compounds:
- diphosphate (MNXM11; chebi:33019), HO7P2, charge -3, SMILES [H]OP(=O)([O-])OP(=O)([O-])[O-]
- L-cysteinyl-5'-AMP (MNXM7232; chebi:144924), C13H19N6O8PS, charge 0, SMILES NC1=NC=NC2=C1N=CN2[C@@H]1O[C@H](COP(=O)([O-])OC(=O)[C@@H]([NH3+])CS)[C@@H](O)[C@H]1O
- H(+) (MNXM1; mnx:PROTON), H, charge 1, SMILES [H+]
- ATP (MNXM3; chebi:30616), C10H12N5O13P3, charge -4, SMILES NC1=NC=NC2=C1N=CN2[C@@H]1O[C@H](COP(=O)([O-])OP(=O)([O-])OP(=O)([O-])[O-])[C@@H](O)[C@H]1O
- L-cysteine (MNXM738068; chebi:35235), C3H7NO2S, charge 0, SMILES [NH3+][C@@H](CS)C(=O)[O-]

The same reaction in each source database:
- KEGG: ATP + L-Cysteine <=> Diphosphate + (L-Cysteinyl)adenylate
- MetaCyc: L-cysteine + ATP + H+ => (L-cysteinyl)adenylate + diphosphate
- Rhea: L-cysteine + ATP + H(+) = L-cysteinyl-5'-AMP + diphosphate
- ModelSEED: ATP + L-Cysteine = PPi + cysteine-AMP

Names: RXN-11115.c; L-cysteine--[L-cysteinyl-carrier protein] ligase
EC numbers: 6.2.1.69 (L-cysteine--[L-cysteinyl-carrier protein] ligase)
Source identifiers: KEGG R12765, MetaCyc RXN-11115, Rhea 61672, ModelSEED rxn21408
MetaNetX MNXR116711
